Candidate Homo sapiens genes, from OCR of the figure and alias matching: ZEB1, WNT2B, CTNNB1, NDUFA13
Candidate Mus musculus genes, from OCR of the figure and alias matching: Zeb1, Wnt2b, Ctnnb1

Caption: Some examples of the cross-talk of circRNA and m6A modification in HCC. (a) The m6A modification of YAP promoted the binding between miR-582-3p and the YAP mRNA. In addition, it promoted HuR binding and stabilizing miR-582-3p, so as to downregulate the expression of YAP. circ104075 could upregulate YAP expression by absorbing miR-582-3p, thus contributing to HCC progression through Hippo signaling pathway. (b) m6A modification stabilized circRNA-SORE, and circRNA-SORE acted as miR-103a-2-5p and miR-660-3p sponge so as to activate Wnt/β-catenin signaling and promote the progression of HCC. (c) ZEB1 acted as a target of circ-KIAA1429 and could be recognized by m6A “reader” YTHDF3, which could enhance the stability of ZEB1 mRNA. ZEB1 was also a critical transcription factor of EMT process. Therefore, upregulating the expression of ZEB1 by circ-KIAA1429 could accelerate the EMT process, and further facilitate the development of HCC.
Paper: The functional roles, cross-talk and clinical implications of m6A modification and circRNA in hepatocellular carcinoma. Sha Qin, et al. Int J Biol Sci. 2021;17(12):3059-3079. PMC8375232, F5
Pathway figure: Functional roles, cross-talk and clinical implications of m6A modification and circRNA in hepatocellular carcinoma
